CMYA5
Organism: Homo sapiens
Identifier: Q8N3K9
Protein name: Cardiomyopathy-associated protein 5

Regulation collected from pathway and interaction resources:
1. Binding partners, no direction known: CMYA5 [HINT, HPRD; PMID 14688250]

Intercellular roles and location: intracellular